Organisms with evidence: Bacteroides thetaiotaomicron, Pedobacter heparinus, Proteus vulgaris, Streptococcus agalactiae
Source: MetaCyc
The source copy stores no step order; order and directions below are inferred from shared metabolites.

Steps:
1. chondroitin sulfate C => chondroitin sulfate C + 4-deoxy-β-D-gluc-4-enuronosyl-(1,3)-N-acetyl--D-galactosamine 6-sulfate (EC 4.2.2.21)
   enzyme: chondroitin 6-sulfate exolyase [Proteus vulgaris], encoded by ChABCII (C7S340)
2. chondroitin sulfate C => 4-deoxy-β-D-gluc-4-enuronosyl-(1,3)-N-acetyl--D-galactosamine 6-sulfate (EC 4.2.2.20, 4.2.2.5)
   enzyme: chondroitin sulfate B endolyase [Proteus vulgaris], encoded by ChABCI (P59807)
   enzyme: chondroitin C lyase [Pedobacter heparinus], encoded by cslA (Phep_0786)
3. 4-deoxy-β-D-gluc-4-enuronosyl-(1,3)-N-acetyl--D-galactosamine 6-sulfate + H2O => H+ + 4-deoxy-β-D-gluc-4-enuronosyl-(1,3)-N-acetyl-D-galactosamine + sulfate (EC 3.1.6.10)
   enzyme: chondro-6-sulfatase, gene not recorded; activated by acetate
   follows step 1
4. chondroitin sulfate A => chondroitin sulfate A + 4-deoxy-β-D-gluc-4-enuronosyl-(1,3)-N-acetyl-D-galactosamine 4-sulfate (EC 4.2.2.21)
   enzyme: chondroitin 4-sulfate exolyase [Proteus vulgaris], encoded by ChABCII (C7S340)
5. chondroitin sulfate A => 4-deoxy-β-D-gluc-4-enuronosyl-(1,3)-N-acetyl-D-galactosamine 4-sulfate (EC 4.2.2.20, 4.2.2.5)
   enzyme: chondroitin A lyase [Pedobacter heparinus], encoded by cslA (Phep_0786)
   enzyme: chondroitin sulfate A endolyase [Proteus vulgaris], encoded by ChABCI (P59807); inhibited by Cu2+, Ni2+, Zn2+, Fe2+
6. 4-deoxy-β-D-gluc-4-enuronosyl-(1,3)-N-acetyl-D-galactosamine 4-sulfate + H2O => H+ + 4-deoxy-β-D-gluc-4-enuronosyl-(1,3)-N-acetyl-D-galactosamine + sulfate (EC 3.1.6.9)
   enzyme: chondro-4-sulfatase, gene not recorded
   follows step 4
7. 4-deoxy-β-D-gluc-4-enuronosyl-(1,3)-N-acetyl-D-galactosamine + H2O => 4-deoxy-L-threo-hex-4-enopyranuronate + N-acetyl-D-galactosamine (EC 3.2.1.179)
   enzyme: unsaturated chondroitin disaccharide hydrolase [Streptococcus agalactiae], encoded by ugl (gbs1889)
   enzyme: 3-(4-deoxy-β-D-gluc-4-enuronosyl)-N-acetyl-D-glucosamine hydrolase [Bacillus sp. GL1], encoded by ugl (Q9RC92)
   follows step 3
8. 4-deoxy-β-D-gluc-4-enuronosyl-(1,3)-N-acetyl--D-galactosamine 6-sulfate + H2O => 4-deoxy-L-threo-hex-4-enopyranuronate + N-acetyl-D-galactosamine 6-O-sulfate (EC 3.2.1.180)
   enzyme: unsaturated chondroitin 6-sulfate disaccharide hydrolase [Streptococcus agalactiae], encoded by ugl (gbs1889)
   follows step 1, 2

Genes (4): ChABCII, ChABCI, cslA, ugl

The pathway described above is: chondroitin sulfate degradation I (bacterial)

Identifier: PWY-6572
Pathway class: Glycosaminoglycan Degradation
Expected taxonomic range: Bacteria
References: PMID 11948352, 9083041, 11948332, 7654407, 10618199, 12213784, 5647268

Summary:
Chondroitin sulfate and dermatan sulfate are major components of connective tissue matrix (such as skin and cartilage) in animals.

They are both glycosaminoglycan polymers composed of repeating disaccharide units, each containing N-acetyl-β-D-galactosamine linked by a (1,3) or (1,4) linkage to a uronic acid, β-D-glucuronate or α-L-iduronate, with extensive N and O-sulfation. Sulfation occurs to various degrees at position 2 of uronic acid and at positions 4 or 6, or both, of galactosamine. In addition, the amino group of galactosamine is acetylated

Many microorganisms have enzymes that enable them to degrade glycosaminoglycans [PMID 7654407]. This ability is particularly important for soil bacteria, which may depend on connective tissues in animal carcasses as a nutrient source.

There are several steps in the degradation process. It starts with the cleavage of the polymer into smaller fragments, initially tetra- and hexasaccharides, but ultimately disaccharides. The process continues with the removal of the sulfate groups, and ends with the final degradation of the disaccharides into individual sugars, a step that has not been characterized yet.

The lyases that break the polymer to smaller fragments are classified based on the position of cleavage as either endo-lyases or exo-lyases. The endolytic enzyme can produce products of several sizes, although the final product tends to be disaccharides. The exo-lyases cleave dissaccharide molecules from the non-reducing end of the polymer chain [PMID 9083041]. Some lyases, known as chondroitinase AC, can act only on chondroitin sulfate A and chondroitin sulfate C (that contain β-D-glucuronate), some, known as chondroitinase B, can act only on dermatan sulfate (that contains α-L-iduronate), and some, known as condroitinase ABC, can act on both [PMID 10618199, 9083041].

The lyases act by the removal of a relatively acidic C5 proton of the uronic acid (C5 is the carbon linked to the carboxylic group) followed by the elimination of the hexosamine linked to C4, resulting in the formation of an unsaturated C4-C5 bond on the hexuronic acid moiety of the resulting disacchrides.

Chondroitin ABC lyases may help in the regeneration of spinal cord injuries that were thought for a long time to be incurable. Injection of chondroitinase ABC at sites of central nervous system injury, where a glial scar develops, removes the GAG components of ECM chondroitin sulfate proteoglycans and attenuates the inhibitory effects to axon growth [PMID 11948352, 11948352, 11948332].

The removal of the sulfate groups is catalyzed by specialized sulfatases that can remove the sulfate groups at either the 4 or 6 positions. The sulfatases have been purified from Proteus vulgaris but the genes that encode them have not been identified [PMID 5647268].
